cct8 (ZFIN:ZDB-GENE-040426-876)
Organism: Danio rerio
Type: Gene Ontology causal activity model

Annotated activities:
- cct8 acts causally upstream of or within behavioral response to nicotine [mutant phenotype: PMID 19858493]